TAF1 (Homo sapiens): relations recorded in Comparative Toxicogenomics Database
Pathway Commons computed the links between genes from records about chemicals. Many just mean that two genes share a chemical or a treatment in the cited papers.

TAF1 has its state changed by CXCL8 [PMID 25435355, 28238931]; HSPA1A [PMID 25435355, 31730894].
TAF1 is affected by 2-palmitoylglycerol [PMID 37199045]; Arsenic Trioxide [PMID 26046465]; CGP 52608 [PMID 28238834]; N-benzyloxycarbonyl-L-leucyl-L-leucyl-L-leucinal [PMID 17409431]; PhIP [PMID 20816883]; Resveratrol [PMID 23557933]; acrolein [PMID 32699268]; alpha-pinene [PMID 32699268]; benzo[a]pyrene [PMID 25435355, 27901495]; benzo[a]pyrene diol epoxide I [PMID 19150397, 26238291]; cadmium atom [PMID 35301059]; epoxomicin [PMID 17409431]; gold molecular entity [PMID 34973136]; hydrogen peroxide [PMID 20044591]; ozone [PMID 32699268, 35430440]; silicon dioxide [PMID 34973136]; troglitazone [PMID 17409431]; valproic acid [PMID 23179753, 25979313]; volatile organic compound [PMID 32699268].
TAF1 is in a complex with RORA.